A KEGG ortholog group

Pathways:
- Ras signaling pathway (map04014)
- Rap1 signaling pathway (map04015)
- Phospholipase D signaling pathway (map04072)
- Pathways in cancer (map05200)
- Colorectal cancer (map05210)
- Pancreatic cancer (map05212)

Functional classification:
- KEGG Orthology (KO) > Brite Hierarchies > Protein families: genetic information processing > Membrane trafficking
- KEGG Orthology (KO) > Brite Hierarchies > Protein families: signaling and cellular processes > GTP-binding proteins
- Membrane trafficking > Exocytosis > Tethering complex > Exocyst complex assembly proteins
- GTP-binding proteins > Small (monomeric) G-proteins > Ras Family > Ral

Name of this ortholog: Ras-related protein Ral-B
KEGG ortholog K07835
Symbol: RALB

Genes in model organisms:
- Homo sapiens (human): RALB
- Mus musculus (house mouse): Ralb
- Rattus norvegicus (rat): Ralb
- Danio rerio (zebrafish): ralbb, ralba

References:
- Feig LA. Ral-GTPases: approaching their 15 minutes of fame. Trends Cell Biol 13:419-25 (2003) doi:10.1016/S0962-8924(03)00152-1
- Cascone I et al. Distinct roles of RalA and RalB in the progression of cytokinesis are supported by distinct RalGEFs. EMBO J 27:2375-87 (2008) doi:10.1038/emboj.2008.166
